Organism: Rattus norvegicus

Receptors in cell-cell communication lists:
1. Nptxr (Neuronal pentraxin receptor): listed by ConnectomeDB2025; PMID 30833544, 9261167

Ligand: Nptx2
Protein name: Neuronal pentraxin-2